An enzyme

Reaction
ATP + selenide + H2O = AMP + selenophosphate + phosphate

Reactions in KEGG
ATP + Hydrogen selenide + H2O <=> AMP + Selenophosphoric acid + Orthophosphate (R03595)

Substrates
ATP; selenide; H2O

Products
AMP; selenophosphate; phosphate

Pathways
Selenocompound metabolism (map00450)
Metabolic pathways (map01100)

Name of this enzyme: selenide, water dikinase
EC 2.7.9.3
Class: Transferases > Transferring phosphorus-containing groups > Phosphotransferases with paired acceptors
Systematic name: ATP:selenide, water phosphotransferase
Also called: selenophosphate synthase

Comment
Mg2+-dependent enzyme identified in Escherichia coli

Orthologs
selenide, water dikinase (selD, SEPHS, K01008): human SEPHS2, SEPHS1; E. coli selD

History
EC 2.7.9.3 created 1999

References
Veres Z et al. Synthesis of 5-methylaminomethyl-2-selenouridine in tRNAs: 31P NMR studies show the labile selenium donor synthesized by the selD gene product contains selenium bonded to phosphorus. Proc Natl Acad Sci U S A 89:2975-9 (1992) PMID:1557403
